MNXR163708: 1-PEtN-KDO-lipid-A phosphohydrolase

Reaction: 2 H(+) + 4'-Dephosphorylated 1-PEtN-KDO-lipid A + phosphate = 1-PEtN-KDO-lipid A + H2O
Mass and charge balanced.
Compounds:
- H(+) (MNXM1; mnx:PROTON), H, charge 1, SMILES [H+]
- 4'-Dephosphorylated 1-PEtN-KDO-lipid A (MNXM814718; keggC:C21997), C122H230N3O29P, charge 0, SMILES CCCCCCCCCCCCCCCCCC(=O)O[C@H](CCCCCCCCCCCCCCC)CC(=O)N[C@H]1[C@H](OC[C@H]2O[C@H](OP(=O)(O)OCCN)[C@H](NC(=O)C[C@H](O)CCCCCCCCCCCCCCC)[C@@H](OC(=O)C[C@H](O)CCCCCCCCCCCCC)[C@@H]2O)O[C@H](CO[C@]2(C(=O)O)C[C@@H](O)[C@@H](O)[C@@H]([C@H](O)CO)O2)[C@@H](O)[C@@H]1OC(=O)C[C@@H](CCCCCCCCCCCCC)OC(=O)CCCCCCCCCCCCC
- phosphate (MNXM9; chebi:43474), HO4P, charge -2, SMILES [H]OP(=O)([O-])[O-]
- 1-PEtN-KDO-lipid A (MNXM814717; keggC:C21996), C122H231N3O32P2, charge 0, SMILES CCCCCCCCCCCCCCCCCC(=O)O[C@H](CCCCCCCCCCCCCCC)CC(=O)N[C@H]1[C@H](OC[C@H]2O[C@H](OP(=O)(O)OCCN)[C@H](NC(=O)C[C@H](O)CCCCCCCCCCCCCCC)[C@@H](OC(=O)C[C@H](O)CCCCCCCCCCCCC)[C@@H]2O)O[C@H](CO[C@]2(C(=O)O)C[C@@H](O)[C@@H](O)[C@@H]([C@H](O)CO)O2)[C@@H](OP(=O)(O)O)[C@@H]1OC(=O)C[C@@H](CCCCCCCCCCCCC)OC(=O)CCCCCCCCCCCCC
- H2O (WATER; mnx:WATER), H2O, charge 0, SMILES [H]O[H]
EC numbers: 3.1.3.-

The same reaction in each source database:
- KEGG R12203 (1-PEtN-KDO-lipid-A phosphohydrolase): 1-PEtN-KDO-lipid A + H2O <=> 4'-Dephosphorylated 1-PEtN-KDO-lipid A + Orthophosphate
